Organism: Mus musculus
Source: miRTarBase
Content: experimentally tested microRNA to target interactions; genes are those of the organism named

Weak evidence from HITS-CLIP聽, PMID 24038734 (1):
Vmp1

microRNA: hsa-miR-4659a-5p
